EC 1.7.7.1: ferredoxin-nitrite reductase (BRENDA) (part 3 of 3)

Storage:
- -20°C, 10% glycerol, 10 mM 2-mercaptoethanol, stable for several weeks; Vigna angularis [Ishiyama 1985c]
- -20°C, 50% glycerol, for at least 6 months; Spinacia oleracea [Vega 1980]
- -20°C, several months; Phormidium laminosum [Arizmendi 1990b]
- -24°C, 30% loss of activity within 4 months; [Chlorella] fusca [Zumft 1972]
- 4°C, 0.1 M potassium phosphate buffer, pH 7.7, 1 week; Spinacia oleracea [Vega 1980]
- 4°C, 1 week; Phormidium laminosum [Arizmendi 1990b]
- 4°C, 200 mM Tris-HCl buffer, pH 7.5, 200 mM NaCl, 10% glycerol, for at least 1 month; Arthrospira platensis [Yabuki 1985]
- 4°C, 30% loss of activity within 3 weeks; [Chlorella] fusca [Zumft 1972]

Crystal structure:
- modeling of structure based on spinach nitrite reductase. Arginine and lysine residues are involved in electrostatically-stabilized binding to ferredoxin; Chlamydomonas reinhardtii [Hirasawa 2010]
- NMR-study of protein-protein interaction of ferredoxin and nitrite reductase shows three acidic regions of ferredoxin to be major sites for the interaction with the enzyme, indicating that the complex is stabilized through electrostatic interaction; Synechocystis sp. [Sakakibara 2012]
- sitting drop vapour diffusion method; Spinacia oleracea [Swamy 2005]
- the biological unit, NrfH2NrfA4, houses 28 c-type heme groups, 22 of them with low spin and 6 with pentacoordinated high spin configuration. The high spin hemes, which are the electron entry and exit points of the complex, carry a highly unusual coordination for c-type hemes, lysine and methionine as proximal ligands in NrfA and NrfH, respectively. The midpoint redox potential of the NrfH menaquinol-interacting methionine-coordinated heme is -270 mV; Desulfovibrio vulgaris [Todorovic 2012]
- the biological unit, NrfH2NrfA4, houses 28 c-type heme groups, 22 of them with low spin and 6 with pentacoordinated high spin configuration. The high spin hemes, which are the electron entry and exit points of the complex, carry a highly unusual coordination for c-type hemes, lysine and methionine as proximal ligands in NrfA and NrfH, respectively. The redox potential of the catalytic lysine-coordinated high spin heme of NrfA is -50 mV; Desulfovibrio vulgaris [Todorovic 2012]
- wild-type, to 1.25 A resolution and mutants Q448K, M175E, M175G, M175K to 2.0, 1.7. 1.7, 19 A resolution, respectively. The structure provides detailed geometries for the [4Fe4S] cluster and the siroheme prosthetic groups; Nicotiana tabacum [Nakano 2012]

Cloning:
- expressed in Escherichia coli; Spinacia oleracea [Swamy 2005]
- expression in Escherichia coli; Synechocystis sp., Chlamydomonas reinhardtii, Nicotiana tabacum, Cyanidioschyzon merolae [Sakakibara 2012, Hirasawa 2010, Nakano 2012, Sekine 2017]
- fusion with beta-galactosidase; Spinacia oleracea [Bellissimo 1995]

Purification:
- 95% purity; Spinacia oleracea [Hirasawa 1994b]
- homogeneity; Spinacia oleracea, Anabaena sp., Cyberlindnera jadinii [Vega 1980, Ida 1977, Hirasawa-Soga 1981, Vega 1977, Bellissimo 1995, Curdt 2000, Sengupta 1996]
- Ni2+-affinity column chromatography; Spinacia oleracea [Swamy 2005]
- protamine sulfate, DEAE-Sephacel, Phenyl-Sepharose, DEAE-Sephacel; Chlorolobion braunii [Vigara 2002]

Names used:
- aNiR; Nicotiana tabacum [Nakano 2012]
- assimilatory NiR; Haloferax mediterranei [Martínez-Espinosa 2001]
- assimilatory nitrite reductase; Nicotiana tabacum [Nakano 2012]
- CYME_CMG021C; Cyanidioschyzon merolae [Sekine 2017]
- CYME_CMJ117C; Cyanidioschyzon merolae [Sekine 2017]
- ferredoxin-nitrite reductase; Arabidopsis thaliana [Costa-Broseta 2020]
- ferredoxin:nitrite oxidoreductase; Spinacia oleracea [Swamy 2005]
- ferredoxin:nitrite reductase; Spinacia oleracea [Swamy 2005]
- Nii1; Chlamydomonas reinhardtii [Hirasawa 2010]
- nii3; Nicotiana tabacum [Nakano 2012]
- nii4; Nicotiana tabacum [Nakano 2012]
- NiR; Spinacia oleracea, Nicotiana tabacum, Solanum lycopersicum, Oryza sativa, Chlamydomonas reinhardtii [Kuznetsova 2004a, Morot-Gaudry-Talarmain 2002, Debouba 2006, Ozawa 2006, Terauchi 2009]
- NiR1; Arabidopsis thaliana [Costa-Broseta 2020]
- NirA; Synechocystis sp. PCC 6803 [Terauchi 2009]
- nitrite reductase; Solanum lycopersicum, Oryza sativa [Debouba 2006, Ozawa 2006]
- NrfA; Desulfovibrio vulgaris [Todorovic 2012]
- NrfH; Desulfovibrio vulgaris [Todorovic 2012]
- SiRA; Cyanidioschyzon merolae [Sekine 2017]
- SirB; Cyanidioschyzon merolae [Sekine 2017]

Specific activity (µmol/min/mg):
- activities of various mutants; Anabaena sp. [Curdt 2000]
- additional information; Spirodela polyrhiza [Appenroth 1995]

Organism:
- barley; Hordeum vulgare [Aslam 1997]

References:
[Arizmendi 1990b] Arizmendi, J.M.; Serra, J.L. Purification and some properties of the nitrite reductase from the cyanobacterium Phormidium laminosum (1990), Biochim. Biophys. Acta, 1040, 237-244.
[Vega 1980] Vega, J.M.; Cardenas, J.; Losada, M. Ferredoxin-nitrite reductase (1980), Methods Enzymol., 69, 255-270.
[Yabuki 1985] Yabuki, Y.; Mori, E.; Tamura, G. Nitrite reductase in the cyanobacterium Spirulina plantensis (1985), Agric. Biol. Chem., 49, 3061-3062.
[Ida 1977] Ida, S. Purification to homogeneity of spinach nitrite reductase by ferredoxin-sepharose affinity chromatography (1977), J. Biochem., 82, 915-918.
[Ishiyama 1985c] Ishiyama, Y.; Tamura, G. Isolation and partial characterization of homogenous nitrite reductase from etiolated bean shoots (Phaseolus angularis W.F. Wight) (1985), Plant Sci. Lett., 37, 251-256.
[Hirasawa-Soga 1981] Hirasawa-Soga, M.; Tamura, G. Some properties of ferredoxin-nitrite reductase from Spinacia oleracea (1981), Agric. Biol. Chem., 45, 1615-1620.
[Vega 1977] Vega, J.M.; Kamin, H. Spinach nitrite reductase. Purification and properties of a siroheme-containing iron-sulfur enzyme (1977), J. Biol. Chem., 252, 896-909.
[Zumft 1972] Zumft, W.G. Ferredoxin:nitrite oxidoreductase from Chlorella. Purification and properties (1972), Biochim. Biophys. Acta, 276, 363-375.
[Appenroth 1995] Appenroth, K.J.; Oelmueller, R. Regulation of transcript level and nitrite reductase activity by phytochrome and nitrate in turions of Spirodela polyrhiza (1995), Physiol. Plant., 93, 272-278.
[Aslam 1997] Aslam, M.; Travis, R.L.; Rains, D.W.; Huffaker, R.C. Differential effect of ammonium on the induction of nitrate and nitrite reductase activities in roots of barley (Hordeum vulgare) seedlings (1997), Physiol. Plant., 101, 612-619.
[Bellissimo 1995] Bellissimo, D.B.; Privalle, L.S. Expression of spinach nitrite reductase in Escherichia coli: site-directed mutagenesis of predicted active site amino acids (1995), Arch. Biochem. Biophys., 323, 155-163.
[Curdt 2000] Curdt, I.; Singh, B.B.; Jakoby, M.; Hachtel, W.; Bohme, H. Identification of amino acid residues of nitrite reductase from Anabaena sp. PCC 7120 involved in ferredoxin binding (2000), Biochim. Biophys. Acta, 1543, 60-68.
[Hirasawa 1994b] Hirasawa, M.; Tollin, G.; Salamon, Z.; Knaff, D.B. Transient kinetic and oxidation-reduction studies of spinach ferredoxin:nitrite oxidoreductase (1994), Biochim. Biophys. Acta, 1185, 336-345.
[Sengupta 1996] Sengupta, S.; Shaila, M.S.; Rao, G.R. Purification and characterization of assimilatory nitrite reductase from Candida utilis (1996), Biochem. J., 317, 147-155.
[Kuznetsova 2004a] Kuznetsova, S.; Knaff, D.B.; Hirasawa, M.; Setif, P.; Mattioli, T.A. Reactions of spinach nitrite reductase with its substrate, nitrite, and a putative intermediate, hydroxylamine (2004), Biochemistry, 43, 10765-10774.
[Vigara 2002] Vigara, J.; Garcia-Sanchez, M.I.; Garbayo, I.; Vilchez, C.; Vega, J.M. Purification and characterization of ferredoxin-nitrite reductase from the eukaryotic microalga Monoraphidium braunii (2002), Plant Physiol. Biochem., 40, 401-405.
[Morot-Gaudry-Talarmain 2002] Morot-Gaudry-Talarmain, Y.; Rockel, P.; Moureaux, T.; Quillere, I.; Leydecker, M.T.; Kaiser, W.M.; Morot-Gaudry, J.F. Nitrite accumulation and nitric oxide emission in relation to cellular signaling in nitrite reductase antisense tobacco (2002), Planta, 215, 708-715.
[Swamy 2005] Swamy, U.; Wang, M.; Tripathy, J.N.; Kim, S.K.; Hirasawa, M.; Knaff, D.B.; Allen, J.P. Structure of spinach nitrite reductase: implications for multi-electron reactions by the iron-sulfur:siroheme cofactor (2005), Biochemistry, 44, 16054-16063.
[Debouba 2006] Debouba, M.; Gouia, H.; Valadier, M.H.; Ghorbel, M.H.; Suzuki, A. Salinity-induced tissue-specific diurnal changes in nitrogen assimilatory enzymes in tomato seedlings grown under high or low nitrate medium (2006), Plant Physiol. Biochem., 44, 409-419.
[Ozawa 2006] Ozawa, K.; Kawahigashi, H. Positional cloning of the nitrite reductase gene associated with good growth and regeneration ability of calli and establishment of a new selection system for Agrobacterium-mediated transformation in rice (Oryza sativa L.) (2006), Plant Sci., 170, 384-393.
[Sakakibara 2012] Sakakibara, Y.; Kimura, H.; Iwamura, A.; Saitoh, T.; Ikegami, T.; Kurisu, G.; Hase, T. A new structural insight into differential interaction of cyanobacterial and plant ferredoxins with nitrite reductase as revealed by NMR and X-ray crystallographic studies (2012), J. Biochem., 151, 483-492.
[Todorovic 2012] Todorovic, S.; Rodrigues, M.; Matos, D.; Pereira, I. Redox properties of lysine- and methionine-coordinated hemes ensure downhill electron transfer in NrfH 2A 4 nitrite reductase (2012), J. Phys. Chem. B, 116, 5637-5643.
[Hirasawa 2010] Hirasawa, M.; Tripathy, J.; Sommer, F.; Somasundaram, R.; Chung, J.; Nestander, M.; Kruthiventi, M.; Zabet-Moghaddam, M.; Johnson, M.; Merchant, S.; Allen, J.; Knaff, D. Enzymatic properties of the ferredoxin-dependent nitrite reductase from Chlamydomonas reinhardtii. Evidence for hydroxylamine as a late intermediate in ammonia production (2010), Photosynth. Res., 103, 67-77.
[Nakano 2012] Nakano, S.; Takahashi, M.; Sakamoto, A.; Morikawa, H.; Katayanagi, K. Structure-function relationship of assimilatory nitrite reductases from the leaf and root of tobacco based on high-resolution structures (2012), Protein Sci., 21, 383-395.
[Martínez-Espinosa 2001] Martínez-Espinosa, R.M.; Marhuenda-Egea, F.C.; Bonete, M.J. Purification and characterisation of a possible assimilatory nitrite reductase from the halophile archaeon Haloferax mediterranei (2001), FEMS Microbiol. Lett., 196, 113-118.
[Sekine 2017] Sekine, K.; Moriyama, T.; Kim, J.; Hase, T.; Sato, N. Characterization of two ferredoxin-dependent sulfite reductases having different substrate specificity in the red alga Cyanidioschyzon merolae (2017), J. Biochem., 162, 37-43 .
[Terauchi 2009] Terauchi, A.M.; Lu, S.-F.; Zaffagnini, M.; Tappa, S.; Hirasawa, M.; Tripathy, J.N.; Knaff, D.B.; Farmer, P.J.; Lemaire, S.D.; Hase, T.; Merchant, S.S. Pattern of expression and substrate specificity of chloroplast ferredoxins from Chlamydomonas reinhardtii (2009), J. Biol. Chem., 284, 25867-25878 .
[Costa-Broseta 2020] Costa-Broseta, A.; Castillo, M.; Leon, J. Nitrite reductase 1 is a target of nitric oxide-mediated post-translational modifications and controls nitrogen flux and growth in Arabidopsis (2020), Int. J. Mol. Sci., 21, 7270 .